MNXR162826: Triacylglycerol acylhydrolase (16:1(9Z)/20:5(5Z,8Z,11Z,14Z,17Z)/22:6(4Z,7Z,10Z,13Z,16Z,19Z))

Reaction: 1,2-Diacyl-sn-glycerol(16:1(9Z)/20:5(5Z,8Z,11Z,14Z,17Z)) (MNXM1091529) + (4Z,7Z,10Z,13Z,16Z,19Z)-docosahexaenoate (MNXM7161) = Triacylglycerol (16:1(9Z)/20:5(5Z,8Z,11Z,14Z,17Z)/22:6(4Z,7Z,10Z,13Z,16Z,19Z)) (MNXM1094211) + H2O (WATER)
Not balanced or not checked.
Compounds:
- 1,2-Diacyl-sn-glycerol(16:1(9Z)/20:5(5Z,8Z,11Z,14Z,17Z)) (MNXM1091529; biggM:12dgr1619Z205n3)
- (4Z,7Z,10Z,13Z,16Z,19Z)-docosahexaenoate (MNXM7161; chebi:77016), C22H31O2, charge -1, SMILES CC/C=C\C/C=C\C/C=C\C/C=C\C/C=C\C/C=C\CCC(=O)[O-]
- Triacylglycerol (16:1(9Z)/20:5(5Z,8Z,11Z,14Z,17Z)/22:6(4Z,7Z,10Z,13Z,16Z,19Z)) (MNXM1094211; biggM:tag1619Z205n3226n3)
- H2O (WATER; mnx:WATER), H2O, charge 0, SMILES [H]O[H]

The same reaction in each source database:
- BiGG TAGAH_HDE_EPA_DHA_c (Triacylglycerol acylhydrolase (16:1(9Z)/20:5(5Z,8Z,11Z,14Z,17Z)/22:6(4Z,7Z,10Z,13Z,16Z,19Z))): H+ + Cervonic acid, C22:6 n-3 + 1,2-Diacyl-sn-glycerol(16:1(9Z)/20:5(5Z,8Z,11Z,14Z,17Z)) = H2O H2O + Triacylglycerol (16:1(9Z)/20:5(5Z,8Z,11Z,14Z,17Z)/22:6(4Z,7Z,10Z,13Z,16Z,19Z))
